# Sp1 (trans-acting transcription factor 1)

Organism: Mus musculus
Source: TRRUST v2
Content: regulatory links found by sentence-based text mining and checked by hand

Activated targets (107):
- Abcc1 (ATP-binding cassette, sub-family C member 1): PMID 9865734
- Acaca (acetyl-Coenzyme A carboxylase alpha): PMID 8576128
- Acsbg1 (acyl-CoA synthetase bubblegum family member 1): PMID 16125341
- Acss1 (acyl-CoA synthetase short-chain family member 1): PMID 14960588
- Acta2 (actin alpha 2, smooth muscle, aorta): PMID 12110667
- Adcyap1r1 (adenylate cyclase activating polypeptide 1 receptor 1): PMID 24045949
- Ahr (aryl-hydrocarbon receptor): PMID 20478378, 9778040, 8806768
- App (amyloid beta precursor protein): PMID 14715929
- Ascl2 (achaete-scute family bHLH transcription factor 2): PMID 23071113
- Bace1 (beta-site APP cleaving enzyme 1): PMID 14701757
- Bfsp1 (beaded filament structural protein 1, in lens-CP94): PMID 9651486
- Bglap2 (bone gamma-carboxyglutamate protein 2): PMID 21820092
- Bmal1 (basic helix-loop-helix ARNT like 1): PMID 24030830
- Bsg (basigin): PMID 11814679, 22678117
- Btk (Bruton agammaglobulinemia tyrosine kinase): PMID 8934542
- Cadm1 (cell adhesion molecule 1): PMID 21672091
- Ccl2 (C-C motif chemokine ligand 2): PMID 10636866, 12682245, 9042660
- Ccna1 (cyclin A1): PMID 23112860
- Ccnd1 (cyclin D1): PMID 10611246, 19850937
- Ccnd2 (cyclin D2): PMID 9339900
- Ccnd3 (cyclin D3): PMID 10361118, 8661116
- Cd1d2 (CD1d2 antigen): PMID 22419072
- Cdh5 (cadherin 5): PMID 21464949
- Cdkn1a (cyclin dependent kinase inhibitor 1A): PMID 8995437, 17090534, 18381445, 23066038, 23329847
- Cdkn1c (cyclin dependent kinase inhibitor 1C): PMID 18513743
- Cdkn2c (cyclin dependent kinase inhibitor 2C): PMID 22504641
- Cend1 (cell cycle exit and neuronal differentiation 1): PMID 16181419
- Ces1d (carboxylesterase 1D): PMID 11337511
- Cirbp (cold inducible RNA binding protein): PMID 23046908
- Cldn19 (claudin 19): PMID 15589828
- Col1a2 (collagen, type I, alpha 2): PMID 9143363
- Col2a1 (collagen, type II, alpha 1): PMID 11447232
- Col5a1 (collagen, type V, alpha 1): PMID 20888414
- Cops5 (COP9 signalosome subunit 5): PMID 18593980
- Cox17 (cytochrome c oxidase assembly protein 17, copper chaperone): PMID 11997103
- Csf1 (colony stimulating factor 1 (macrophage)): PMID 8407965
- Csf1r (colony stimulating factor 1 receptor): PMID 9506963
- Csf2 (colony stimulating factor 2 (granulocyte-macrophage)): PMID 11418664
- Csrp2 (cysteine and glycine-rich protein 2): PMID 9553112
- Ctse (cathepsin E): PMID 22134960
- Cyp11a1 (cytochrome P450, family 11, subfamily a, polypeptide 1): PMID 10459866, 9013760, 20371701
- Dmd (dystrophin, muscular dystrophy): PMID 15550398, 19943855
- Dnmt1 (DNA methyltransferase 1): PMID 12071960, 23457487
- Ecm1 (extracellular matrix protein 1): PMID 9931498
- Egr1 (early growth response 1): PMID 8349585
- Fmr1 (fragile X messenger ribonucleoprotein 1): PMID 25015265
- Gpc4 (glypican 4): PMID 15297147
- Hgf (hepatocyte growth factor): PMID 9223667
- Hinfp (histone H4 transcription factor): PMID 17826007
- Hmga2 (high mobility group AT-hook 2): PMID 12799440, 11802722
- Icam1 (intercellular adhesion molecule 1): PMID 11788788
- Ifitm5 (interferon induced transmembrane protein 5): PMID 23530031
- Il10 (interleukin 10): PMID 10861063, 10861064
- Il2 (interleukin 2): PMID 10656874
- Itga5 (integrin alpha 5 (fibronectin receptor alpha)): PMID 21592318
- Itga6 (integrin alpha 6): PMID 17652716
- Jak3 (Janus kinase 3): PMID 16518416
- Jund (jun D proto-oncogene, AP-1 transcription factor subunit): PMID 1714380
- Kdm5a (lysine demethylase 5A): PMID 25015565
- Klf16 (Kruppel-like transcription factor 16): PMID 18472212
- Krt5 (keratin 5): PMID 12024040
- Lama1 (laminin, alpha 1): PMID 12519763, 15220343
- Lgals1 (lectin, galactose binding, soluble 1): PMID 10760565, 9931450
- Lipe (lipase E, hormone sensitive type): PMID 11812735
- Mfn2 (mitofusin 2): PMID 22253285
- Mgarp (mitochondria localized glutamic acid rich protein): PMID 23209644
- Mgp (matrix Gla protein): PMID 19306294
- Mif (macrophage migration inhibitory factor (glycosylation-inhibiting factor)): PMID 19747950
- Mmp9 (matrix metallopeptidase 9): PMID 8226872
- Myb (Myb proto-oncogene, transcription factor): PMID 10567569, 2481264
- Myh11 (myosin, heavy polypeptide 11, smooth muscle): PMID 8635248
- Nos3 (nitric oxide synthase 3, endothelial cell): PMID 12089157, 18252813, 15180995
- Npr1 (natriuretic peptide receptor 1): PMID 20864529, 24451378
- Nrgn (neurogranin): PMID 21068393
- Nrp1 (neuropilin 1): PMID 19590177
- Oprd1 (opioid receptor, delta 1): PMID 11455020
- Oprm1 (opioid receptor, mu 1): PMID 12670713, 9765304
- Parp1 (poly (ADP-ribose) polymerase family, member 1): PMID 17961220
- Plaat5 (phospholipase A and acyltransferase 5): PMID 12054540
- Prkra (protein kinase, interferon inducible double stranded RNA dependent activator): PMID 16339759
- Proc (protein C): PMID 21745612
- Ptdss1 (phosphatidylserine synthase 1): PMID 21068393
- Ptgs1 (prostaglandin-endoperoxide synthase 1): PMID 12089157
- Ptgs2 (prostaglandin-endoperoxide synthase 2): PMID 17012241
- Ren1 (renin 1 structural): PMID 14761860
- Rest (RE1-silencing transcription factor): PMID 21179468
- Rho (rhodopsin): PMID 15781457
- Rhox5 (reproductive homeobox 5): PMID 19285002
- Runx2 (runt related transcription factor 2): PMID 19017640
- Sct (secretin): PMID 17875929
- Sell (selectin, lymphocyte): PMID 19041738
- Setdb1 (SET domain, bifurcated 1): PMID 17142323
- Sirt1 (sirtuin 1): PMID 23843607, 21216258
- Slc2a1 (solute carrier family 2 (facilitated glucose transporter), member 1): PMID 18154738, 18249093
- Slc9a2 (solute carrier family 9 (sodium/hydrogen exchanger), member 2): PMID 11287330
- Sod3 (superoxide dismutase 3, extracellular): PMID 15451065
- Src (src proto-oncogene, non-receptor tyrosine kinase): PMID 10625617
- Srebf1 (sterol regulatory element binding transcription factor 1): PMID 20179320, 24458133, 10918064, 15462672, 23315940
- Tec (tec protein tyrosine kinase): PMID 9177279, 19843184
- Tert (telomerase reverse transcriptase): PMID 15511642, 11562751
- Tesc (tescalcin): PMID 20540995
- Tgm1 (transglutaminase 1, K polypeptide): PMID 15061870
- Tnfsf11 (tumor necrosis factor (ligand) superfamily, member 11): PMID 16052479
- Tpt1 (tumor protein, translationally-controlled 1): PMID 14755691, 11997040, 21858218
- Txlng (taxilin gamma): PMID 23463631
- Ucp3 (uncoupling protein 3 (mitochondrial, proton carrier)): PMID 24391766
- Zbtb14 (zinc finger and BTB domain containing 14): PMID 9618270

Repressed targets (14):
- Cox4i1 (cytochrome c oxidase subunit 4I1): PMID 1331086
- Gstk1 (glutathione S-transferase kappa 1): PMID 25024375
- Myc (Myc proto-oncogene, bHLH transcription factor): PMID 12153142
- Slc2a3 (solute carrier family 2 (facilitated glucose transporter), member 3): PMID 15054091
- Mrc1 (mannose receptor, C type 1): PMID 9354684
- Pemt (phosphatidylethanolamine N-methyltransferase): PMID 20150657
- Cebpa (CCAAT/enhancer binding protein alpha): PMID 10373535
- Loricrin (loricrin cornified envelope precursor protein): PMID 23341029
- Slc5a1 (solute carrier family 5 (sodium/glucose cotransporter), member 1): PMID 15664265, 20060848
- Sp4 (trans-acting transcription factor 4): PMID 11245974
- Ltf (lactotransferrin): PMID 15265983
- Pld2 (phospholipase D2): PMID 23898047
- Pde6b (phosphodiesterase 6B, cGMP, rod receptor, beta polypeptide): PMID 15781457
- Thra (thyroid hormone receptor alpha): PMID 14715929

Targets reported both ways (9):
- Vegfa (vascular endothelial growth factor A): PMID 14662796, 18021292, 10910082, 11191053, 12119294, 12975317, 16835303, 9264407
- Hspa1b (heat shock protein family A (Hsp70) member 1B): PMID 14766729
- Epor (erythropoietin receptor): PMID 21029371, 8521844
- Kcnn3 (potassium intermediate/small conductance calcium-activated channel, subfamily N, member 3): PMID 20682843
- Nanog (Nanog homeobox): PMID 16541131
- Pcyt1a (phosphate cytidylyltransferase 1, choline, alpha isoform): PMID 10744779, 12794070, 15247247, 16484221, 10216289, 16157598
- Rac2 (Rac family small GTPase 2): PMID 10098607
- Met (met proto-oncogene, receptor tyrosine kinase): PMID 12569082, 21831840, 10713700, 12473536
- Ngfr (nerve growth factor receptor (TNFR superfamily, member 16)): PMID 21105874

Targets, direction not stated (140):
- Mgst1 (microsomal glutathione S-transferase 1): PMID 21216258
- Adcy4 (adenylate cyclase 4): PMID 18388192
- Lpl (lipoprotein lipase): PMID 15755745
- Ucp2 (uncoupling protein 2 (mitochondrial, proton carrier)): PMID 11150307
- Mmp2 (matrix metallopeptidase 2): PMID 19770485
- Cdkn2d (cyclin dependent kinase inhibitor 2D): PMID 15107822
- Star (steroidogenic acute regulatory protein): PMID 10919277
- Plaat3 (phospholipase A and acyltransferase 3): PMID 12054540
- Pgr (progesterone receptor): PMID 20087433
- Irs1 (insulin receptor substrate 1): PMID 8544845
- Cdk6 (cyclin dependent kinase 6): PMID 20570586
- Sult1a1 (sulfotransferase family 1A, phenol-preferring, member 1): PMID 9516473
- Trf (transferrin): PMID 8548503
- Rnf141 (ring finger protein 141): PMID 18584306
- Dnm1 (dynamin 1): PMID 11809758
- Dck (deoxycytidine kinase): PMID 15548386
- Slc11a1 (solute carrier family 11 (proton-coupled divalent metal ion transporters), member 1): PMID 12840021
- Gfap (glial fibrillary acidic protein): PMID 23832770
- Hmga1 (high mobility group AT-hook 1): PMID 22389255
- Lhx4 (LIM homeobox protein 4): PMID 18053794
- Ptges2 (prostaglandin E synthase 2): PMID 17064959
- Acsl4 (acyl-CoA synthetase long-chain family member 4): PMID 23376217
- Mmp28 (matrix metallopeptidase 28 (epilysin)): PMID 11574168
- Slc5a2 (solute carrier family 5 (sodium/glucose cotransporter), member 2): PMID 20060848
- Kctd13 (potassium channel tetramerisation domain containing 13): PMID 15757666
- Tspo (translocator protein): PMID 17402746
- Parg (poly (ADP-ribose) glycohydrolase): PMID 22915039
- Apoe (apolipoprotein E): PMID 18467438
- Cd14 (CD14 antigen): PMID 9125541
- Sparc (secreted acidic cysteine rich glycoprotein): PMID 20687958
- Tgfbr2 (transforming growth factor, beta receptor II): PMID 10766860, 12840808
- Tnfaip3 (tumor necrosis factor, alpha-induced protein 3): PMID 15843561
- Tnf (tumor necrosis factor): PMID 12509451, 20221720
- Sh3gl1 (SH3-domain GRB2-like 1): PMID 16990610
- Tnk1 (tyrosine kinase, non-receptor, 1): PMID 19481140
- Rnls (renalase, FAD-dependent amine oxidase): PMID 25295465
- Tfap2c (transcription factor AP-2, gamma): PMID 12801994
- Sod2 (superoxide dismutase 2, mitochondrial): PMID 22009531
- Igfbp3 (insulin-like growth factor binding protein 3): PMID 11108271
- Ghr (growth hormone receptor): PMID 11390427
- Bmp2 (bone morphogenetic protein 2): PMID 17317039
- Fabp6 (fatty acid binding protein 6): PMID 11684682
- Nkx2-1 (NK2 homeobox 1): PMID 15264213
- Serpine1 (serine (or cysteine) peptidase inhibitor, clade E, member 1): PMID 17890327
- Mbp (myelin basic protein): PMID 10457364, 1690988
- Asah1 (N-acylsphingosine amidohydrolase 1): PMID 16500425
- Smad7 (SMAD family member 7): PMID 10843994
- Ppm1a (protein phosphatase 1A, magnesium dependent, alpha isoform): PMID 10964515
- Abcc6 (ATP-binding cassette, sub-family C member 6): PMID 17214963
- Prdx6 (peroxiredoxin 6): PMID 10395907
- Notch1 (notch 1): PMID 24301524
- Cd55 (CD55 molecule, decay accelerating factor for complement): PMID 16951346
- Skil (SKI-like proto-oncogene): PMID 17625116
- Hdac7 (histone deacetylase 7): PMID 20889501
- Il6 (interleukin 6): PMID 15688401
- Ngb (neuroglobin): PMID 22239089
- Nr5a1 (nuclear receptor subfamily 5, group A, member 1): PMID 9013759
- Tyms (thymidylate synthase): PMID 9218479
- Cd79a (CD79A antigen (immunoglobulin-associated alpha)): PMID 11000405
- Nf1 (neurofibromin 1): PMID 10435592
- Il5ra (interleukin 5 receptor, alpha): PMID 19231596
- Mapk1 (mitogen-activated protein kinase 1): PMID 10727414, 12220517
- Prkar2b (protein kinase, cAMP dependent regulatory, type II beta): PMID 1332964
- Cdk5r2 (cyclin dependent kinase 5, regulatory subunit 2): PMID 19437621
- Fbln1 (fibulin 1): PMID 11829738
- Alox5 (arachidonate 5-lipoxygenase): PMID 23720274
- Ces2c (carboxylesterase 2C): PMID 15283701
- Insr (insulin receptor): PMID 12665574
- Sftpb (surfactant associated protein B): PMID 19096034
- Alox8 (arachidonate 8-lipoxygenase): PMID 14711820
- Muc5ac (mucin 5, subtypes A and C, tracheobronchial/gastric): PMID 14570593
- Nr1h2 (nuclear receptor subfamily 1, group H, member 2): PMID 10675617
- Bsx (brain specific homeobox): PMID 17944879
- Agt (angiotensinogen): PMID 12032593
- Ets1 (Ets proto-oncogene 1, transcription factor): PMID 16300938
- Aplp1 (amyloid beta precursor like protein 1): PMID 8786110
- Fasl (Fas ligand): PMID 11745351
- Napepld (N-acyl phosphatidylethanolamine phospholipase D): PMID 21233218
- Aldh3a1 (aldehyde dehydrogenase family 3, subfamily A1): PMID 10591537
- Tlr2 (toll-like receptor 2): PMID 11739511
- Scarb1 (scavenger receptor class B, member 1): PMID 23192982
- Cebpd (CCAAT/enhancer binding protein delta): PMID 17273900, 20506344
- Abcb1a (ATP-binding cassette, sub-family B member 1A): PMID 8103518
- Bglap (bone gamma carboxyglutamate protein): PMID 21820092
- Atp12a (ATPase, H+/K+ transporting, nongastric, alpha polypeptide): PMID 19420113
- Me1 (malic enzyme 1, NADP(+)-dependent, cytosolic): PMID 9872397
- Hmgcl (3-hydroxy-3-methylglutaryl-Coenzyme A lyase): PMID 8617516
- Bhlhe40 (basic helix-loop-helix family, member e40): PMID 12657651
- Slc3a2 (solute carrier family 3 (activators of dibasic and neutral amino acid transport), member 2): PMID 17023546
- Pou5f1 (POU domain, class 5, transcription factor 1): PMID 10512200, 8152920
- Ivl (involucrin): PMID 15025563
- St8sia1 (ST8 alpha-N-acetyl-neuraminide alpha-2,8-sialyltransferase 1): PMID 11098147
- Slc2a4 (solute carrier family 2 (facilitated glucose transporter), member 4): PMID 22016564
- Syn2 (synapsin II): PMID 8034599
- Nectin2 (nectin cell adhesion molecule 2): PMID 16250013
- Bmp4 (bone morphogenetic protein 4): PMID 21411747
- Plaur (plasminogen activator, urokinase receptor): PMID 7929309
- Mertk (MER proto-oncogene tyrosine kinase): PMID 12153576
- Heca (hdc homolog, cell cycle regulator): PMID 16949047
- Sp1 (trans-acting transcription factor 1): PMID 9164849
- Phgdh (3-phosphoglycerate dehydrogenase): PMID 15139021
- Kit (Kit proto-oncogene receptor tyrosine kinase): PMID 12239153
- Kcna5 (potassium voltage-gated channel, shaker-related subfamily, member 5): PMID 17660393
- Nr1h3 (nuclear receptor subfamily 1, group H, member 3): PMID 10675617
- Bach1 (BTB and CNC homology 1, basic leucine zipper transcription factor 1): PMID 11530014
- Riox2 (ribosomal oxygenase 2): PMID 24324617
- Esrra (estrogen related receptor, alpha): PMID 12960079
- Slc25a4 (solute carrier family 25 (mitochondrial carrier, adenine nucleotide translocator), member 4): PMID 14720305
- Nat2 (N-acetyltransferase 2 (arylamine N-acetyltransferase)): PMID 12904181
- Hba-x (hemoglobin X, alpha-like embryonic chain in Hba complex): PMID 22696638
- Lmna (lamin A): PMID 15219855
- Nfatc1 (nuclear factor of activated T cells, cytoplasmic, calcineurin dependent 1): PMID 18156209
- Lhcgr (luteinizing hormone/choriogonadotropin receptor): PMID 11174851
- Ndrg1 (N-myc downstream regulated gene 1): PMID 17909017
- Socs3 (suppressor of cytokine signaling 3): PMID 18571793, 22311708
- Nes (nestin): PMID 15135078
- Pkd1 (polycystin 1, transient receptor potential channel interacting): PMID 17890878
- Smarcc1 (SWI/SNF related BAF chromatin remodeling complex subunit C1): PMID 15187086
- Mta2 (metastasis-associated gene family, member 2): PMID 11368903
- Fos (Fos proto-oncogene, AP-1 transcription factor subunit): PMID 7702750
- Cdk5r1 (cyclin dependent kinase 5, regulatory subunit 1): PMID 11724806
- Tal1 (T cell acute lymphocytic leukemia 1): PMID 9786909
- Wnt9a (WNT family member 9A): PMID 24778176
- Ar (androgen receptor): PMID 22347450
- Timp3 (tissue inhibitor of metalloproteinase 3): PMID 20056610
- Col1a1 (collagen, type I, alpha 1): PMID 9870870
- Atxn3 (ataxin 3): PMID 15233999
- Pde6a (phosphodiesterase 6A, cGMP-specific, rod, alpha): PMID 9770645
- Bmp7 (bone morphogenetic protein 7): PMID 20375015
- Oprk1 (opioid receptor, kappa 1): PMID 12171913
- Cxadr (coxsackie virus and adenovirus receptor): PMID 24478392
- Jun (Jun proto-oncogene, AP-1 transcription factor subunit): PMID 8007947
- Epas1 (endothelial PAS domain protein 1): PMID 16394508
- Slc7a5 (solute carrier family 7 (cationic amino acid transporter, y+ system), member 5): PMID 17023546
- Gfpt2 (glutamine fructose-6-phosphate transaminase 2): PMID 11167021
- Htr1a (5-hydroxytryptamine (serotonin) receptor 1A): PMID 8626793
- Abca1 (ATP-binding cassette, sub-family A member 1): PMID 22711909
- Hmgcr (3-hydroxy-3-methylglutaryl-Coenzyme A reductase): PMID 23315940
- Gabra6 (gamma-aminobutyric acid type A receptor subunit alpha 6): PMID 17652716
- Egfr (epidermal growth factor receptor): PMID 18007664
